1,6-anhydro-N-acetylmuramate degradation in Histophilus somni (strain 2336) (Haemophilus somnus)

Class: Amino-sugar metabolism

Member: N-acetylmuramic acid 6-phosphate etherase, gene murQ (HSM_0206), UniProt B0UW11, EC 4.2.1.126
  N-acetyl-D-muramate 6-phosphate + H2O = N-acetyl-D-glucosamine 6-phosphate + (R)-lactate [RHEA:26410]
  Function: Specifically catalyzes the cleavage of the D-lactyl ether substituent of MurNAc 6-phosphate, producing GlcNAc 6-phosphate and D-lactate. Together with AnmK, is also required for the utilization of anhydro-N-acetylmuramic acid (anhMurNAc) either imported from the medium or derived from its own cell wall murein, and thus plays a role in cell wall recycling.
  Evidence for the pathway: by sequence model
